Pathway figure: Innate immune response and adaptive immune responses of Coronaviruses (CoV) infection during an infection
Paper: Coronavirus infections and immune responses. Geng Li, et al. J Med Virol. 2020 Apr;92(4):424-432. PMC7166547, F2
Possible Homo sapiens genes, matched automatically to the figure's text: CD4, IRAK4, MYD88, TIRAP, TLR4, IRF7, IRF3, TLR3

Caption: The innate immune response and adaptive immune responses of Coronaviruses (CoV) infection during an infection. A, CoV infects macrophages, and then macrophages present CoV antigens to T cells. This process leads to T cell activation and differentiation, including the production of cytokines associated with the different T cell subsets (ie, Th17), followed by a massive release of cytokines for immune response amplification. The continued production of these mediators due to viral persistence has a negative effect on NK, and CD8 T cell activation. However, CD8 T cells produce very effective mediators to clear CoV. B, Attachment of CoV to DPP4R on the host cell through S protein leads to the appearance of genomic RNA in the cytoplasm. An immune response to dsRNA can be partially generated during CoV replication. TLR‐3 sensitized by dsRNA and cascades of signaling pathways (IRFs and NF‐κB activation, respectively) are activated to produce type I IFNs and proinflammatory cytokines. The production of type I IFNs is important to enhance the release of antiviral proteins for the protection of uninfected cells. Sometimes, accessory proteins of CoV can interfere with TLR‐3 signaling and bind the dsRNA of CoV during replication to prevent TLR‐3 activation and evade the immune response. TLR‐4 might recognize S protein and lead to the activation of proinflammatory cytokines through the MyD88‐dependent signaling pathway. Virus‐cell interactions lead to the strong production of immune mediators. The secretion of large quantities of chemokines and cytokines (IL‐1, IL‐6, IL‐8, IL‐21, TNF‐β, and MCP‐1) is promoted in infected cells in response to CoV infection. These chemokines and cytokines, in turn, recruit lymphocytes and leukocytes to the site of infection. Red lines refer to inhibitory effects. Green lines refer to activating effects
